Pathway figure: Structural view of S1P metabolism
Paper: Sphingosine-1-phosphate metabolism: A structural perspective. Michael J. Pulkoski-Gross, et al. Crit Rev Biochem Mol Biol. ;50(4):298-313. PMC5476942, F6
Text mining of the figure suggests these Mus musculus genes: Apom, Spns2, Spl, oh

Caption: Structural view of S1P metabolism. Starting with sphingosine (magenta sticks) generated either de novo or from the salvage pathway, SK1 (shown as cartoon from ; PDB ID: 3VZB) can phosphorylate sphingosine to generate S1P. S1P can then be exported by certain members of the ABC transporter family or by Spns2 (grey box). Once S1P is outside the cell ApoM (grey cartoon from ; PDB ID: 2YG2) is one of the proteins which can mediate its transport throughout the blood stream. Upon its arrival to cells, S1P can diffuse into the membrane, move laterally and bind to S1PRs (represented by the rainbow cartoon; PDB ID: 3V2Y) from within the membrane. After the effect of S1P has been elicited by the receptors, S1P diffuses out of the receptor binding site into the membrane where it encounters SPL (magenta cartoon; PDB ID: 4Q6R). S1P is then broken down into PE and hexadecanal which are no longer able to be used in the sphingolipid metabolic cycle. (see color version of this figure at www.informahealthcare.com/bmg).
